Organism: Bacillus subtilis subsp. subtilis str. 168
Source: Abasy Atlas

Activated targets (3):
- bsdD (BSU03651), phenolic acid decarboxylase subunit D: weak evidence
- bsdC (BSU03640), promiscuous phenolic acid decarboxylase subunit; 1,4-dihydroxy-2-naphtoate-heptaprenyl diphosphate decarboxylase: weak evidence
- bsdB (BSU03630), phenolic acid decarboxylase-flavin prenyltransferase subunit: weak evidence

Regulon: bsdA regulon
Regulator gene: BSU03620, HTH-type transcriptional regulator BsdA (LysR family)
